AGPAT2 (Homo sapiens): relations recorded in HumanCyc
The pairs below are inferred automatically from reactions and complexes. Any citations are for those, not for the pair itself.

AGPAT2 catalyses a step that follows the step catalysed by AGK; ENPP2 [PMID 14998370].
AGPAT2 catalyses a step that precedes the step catalysed by AACS [PMID 7061490, 9212163, 9461603, 10843999, 12623130, 15367102 and 10 more]; ABHD14B [PMID 31478652]; ACAA1 [PMID 6766863, 11330072]; ACAA2 [PMID 18371312]; ACAT1 [PMID 5725512, 17371050]; ACAT2 [PMID 15733928]; ACLY [PMID 1371749, 2295639, 9212163, 9461603, 15367102, 16495223 and 14 more]; ACSBG1 [PMID 9212163, 9461603, 10954726, 12975357, 15367102, 16371355 and 8 more]; ACSBG2 [PMID 9212163, 9461603, 10954726, 12975357, 15367102, 16371355 and 10 more]; ACSF3 [PMID 21846720]; ACSL1 [PMID 1531127, 9212163, 9461603, 10548543, 15292367, 15367102 and 10 more]; ACSL3 [PMID 1531127, 9212163, 9461603, 10548543, 11889465, 12525535 and 14 more]; ACSL6 [PMID 9212163, 9461603, 10548543, 15367102, 15655248, 16495223 and 9 more]; ACSM1 [PMID 10434065, 11470804]; ACSM3; ACSM4; ACSM5; ACSM6; ACSS1; ACSS2 [PMID 9212163, 9461603, 10843999, 12623130, 15367102, 16495223 and 7 more]; ACSS3; ALDH1B1; ALDH3A1 [PMID 6884990, 12810727]; ALDH3B1 [PMID 6884990, 12810727]; ALDH3B2 [PMID 6884990, 12810727].
AGPAT2 catalyses a step that precedes the step catalysed by ALDH6A1 [PMID 1527093, 10947204]; BCKDHA [PMID 2365818, 3718468, 9621512]; BCKDHB [PMID 2365818, 3718468, 9621512]; CPT1A [PMID 44, 3955080, 7551818, 7977144, 8214594, 8491807 and 29 more]; CPT1B [PMID 44, 3955080, 7551818, 7977144, 8214594, 8491807 and 29 more]; CPT1C [PMID 44, 3955080, 7551818, 7977144, 8214594, 8491807 and 28 more]; CPT2 [PMID 44, 1528846, 3955080, 7551818, 7977144, 8214594 and 29 more]; DBT [PMID 2365818, 3718468, 9621512]; DHTKD1 [PMID 23141293]; DLD [PMID 2365818, 3718468, 9621512]; HADHB [PMID 7639525]; SCP2 [PMID 10706581]; SLC27A2 [PMID 9212163, 9461603, 10198260, 10479480, 10749848, 11591435 and 16 more]; SLC27A4 [PMID 9, 2009, 10518211, 12856180, 15653672, 16357361 and 4 more]; SLC27A5 [PMID 9212163, 9461603, 10479480, 10749848, 11980911, 15367102 and 12 more].